Organism: Streptococcus equi subsp. equi (strain 4047)

Sub-pathway: 5-amino-1-(5-phospho-D-ribosyl)imidazole-4-carboxamide from 5-amino-1-(5-phospho-D-ribosyl)imidazole-4-carboxylate
Step 1 of 2: Phosphoribosylaminoimidazole-succinocarboxamide synthase, gene purC (SEQ_0025), UniProt C0MAG2, EC 6.3.2.6
  5-amino-1-(5-phospho-D-ribosyl)imidazole-4-carboxylate + L-aspartate + ATP = (2S)-2-[5-amino-1-(5-phospho-beta-D-ribosyl)imidazole-4-carboxamido]succinate + ADP + phosphate + 2 H(+) [RHEA:22628]
  Evidence for the pathway: by sequence model

Sub-pathway: 5-formamido-1-(5-phospho-D-ribosyl)imidazole-4-carboxamide from 5-amino-1-(5-phospho-D-ribosyl)imidazole-4-carboxamide (10-formyl THF route)
Step 1 of 1: Bifunctional purine biosynthesis protein PurH, gene purH (SEQ_0030), UniProt C0MB61, EC 2.1.2.3, 3.5.4.10
  (6R)-10-formyltetrahydrofolate + 5-amino-1-(5-phospho-beta-D-ribosyl)imidazole-4-carboxamide = 5-formamido-1-(5-phospho-D-ribosyl)imidazole-4-carboxamide + (6S)-5,6,7,8-tetrahydrofolate [RHEA:22192]
  IMP + H2O = 5-formamido-1-(5-phospho-D-ribosyl)imidazole-4-carboxamide [RHEA:18445]
  Evidence for the pathway: by sequence model

Sub-pathway: IMP from 5-formamido-1-(5-phospho-D-ribosyl)imidazole-4-carboxamide
Step 1 of 1: Bifunctional purine biosynthesis protein PurH, gene purH (SEQ_0030), UniProt C0MB61, EC 2.1.2.3, 3.5.4.10
  (6R)-10-formyltetrahydrofolate + 5-amino-1-(5-phospho-beta-D-ribosyl)imidazole-4-carboxamide = 5-formamido-1-(5-phospho-D-ribosyl)imidazole-4-carboxamide + (6S)-5,6,7,8-tetrahydrofolate [RHEA:22192]
  IMP + H2O = 5-formamido-1-(5-phospho-D-ribosyl)imidazole-4-carboxamide [RHEA:18445]
  Evidence for the pathway: by sequence model

Pathway: IMP biosynthesis via de novo pathway (purine metabolism) in Streptococcus equi subsp. equi (strain 4047).
